Caption: Effect of irradiation (IR) on infected versus uninfected cells. The diagram is a depiction of what may be occurring in HIV-1-infected T cells versus uninfected cells. Infected cells exposed to low-level IR (either single or multiple low doses) would deregulate the p53 pathway (i.e.p53/Tat binding,,,) and allow cells inappropriately to enter the S phase. The cells would then either enter apoptosis at the S or move to the G2 phase, followed by enhanced apoptosis through Vpr. Vpr has been shown to regulate the DNA damage response. The net effect is apoptosis of infected cells with increased viral release. Other potential deregulation of DNA damage response has been observed in HIV-infected cells through the DNA-PK/p53 pathway and other retroviruses, including HTLV. On the other hand, uninfected T cells, when exposed to IR, would activate their normal p53, leading to activation of p21/wafl and binding to cyclin/cdk complexes (i.e., cdk2/E, cdk2/A, or cdc2/B), resulting in blocks at the G1/S or G2/M for DNA repair. After a certain period of time required for DNA repair, cells would resume into the next phase of replication. The model assumes that viral gene expression is increased with IR over time and cellular apoptosis is enhanced by irreversible DNA damage to the infected cells, while the virus is replicating.
Paper: Potential of Radiation-Induced Cellular Stress for Reactivation of Latent HIV-1 and Killing of Infected Cells. Sergey Iordanskiy, et al. AIDS Res Hum Retroviruses. 2016 Feb 1;32(2):120-124. PMC4761804, F1
Pathway figure: Of Radiation-Induced Cellular Stress for Reactivation of Latent HIV-1 and Killing of Infected Cells
